Organism: Escherichia coli (strain K12 / MC4100 / BW2952)

Member: Pimeloyl-[acyl-carrier protein] methyl ester esterase, gene bioH (BWG_3103), UniProt C4ZUR7, EC 3.1.1.85
  6-carboxyhexanoyl-[ACP] methyl ester + H2O = 6-carboxyhexanoyl-[ACP] + methanol + H(+) [RHEA:42700]
  Location: Cytoplasm
  Evidence for the pathway: by sequence model

Pathway: biotin biosynthesis (cofactor biosynthesis) in Escherichia coli (strain K12 / MC4100 / BW2952).
